Triprolidine
KEGG drug group DG01111

Class
  Anti-allergic agent
  DG01557  Histamine receptor antagonist
  DG01482  Histamine receptor H1 antagonist

Members
  D08648  Triprolidine (INN)
  D01782  Triprolidine hydrochloride (USP); Triprolidine hydrochloride hydrate (JAN)

Comment
  ATC code: R06AX07
